Caption: A flux map of the methanogenic pathway for growth of an mtr mutant on methanol and acetate. Blue arrows indicate the direction of enzymatic activity and the arrow thicknesses are proportional to the flux through each reaction (a thicker arrow has a larger flux). The uptake of acetate (ac) is dependent on the uptake of methanol (meoh), which was constrained at 16 mmol gDW−1 h−1. The MTSPCMMT reaction encoded by the mtr operon is not available to the cell (because of the mutated state) and the F4RHi reaction is predicted not to be active for this optimal growth solution. All of the primary metabolites (large circles) are connected, except for ATP which participates in ATPS4r and ACKr. The secondary metabolites (small circles) that appear more than once in the map are adp, pi, h, h2o, fdred, fdox, f420-2h2, f420-2, coa and com. The different colored regions correspond to the equal flux correlated reaction sets that were determined during the gene deletion analysis and are listed in . All the reactions in each set will contain the same flux value for a given condition. The map does not display the stoichiometry for the ion translocating reactions (see ). The reaction abbreviations are listed in and also in along with the metabolite abbreviations.
Paper: Modeling methanogenesis with a genome-scale metabolic reconstruction of Methanosarcina barkeri . Adam M Feist, et al. Mol Syst Biol. 2006;2:2006.0004-2006.0004. PMC1681478, Figure 6
Pathway figure: Flux map of the methanogenic pathway for growth of an mtr mutant on methanol and acetate
